Flavonol 3-O-D-glucoside (cpd02450) in ModelSEED biochemistry

formula C21H20O8, charge 0, mass 400.0; SMILES O=c1c(O[C@@H]2O[C@H](CO)[C@@H](O)[C@H](O)[C@H]2O)c(-c2ccccc2)oc2ccccc12; InChIKey XUDNWQSXPROHLK-OACYRQNASA-N

Synonyms: Flavonol 3-O-beta-D-glucoside

KEGG C03946

Formed in:
- UDP-glucose + Flavonol => UDP + H+ + Flavonol 3-O-D-glucoside (rxn02340, EC 2.4.1.91)
Consumed in:
- UDP-L-rhamnose + Flavonol 3-O-D-glucoside <=> UDP + Flavonol 3-O-[beta-L-rhamnosyl-(1->6)-beta-D-glucoside] (rxn02736, EC 2.4.1.159)
- Malonyl-CoA + Flavonol 3-O-D-glucoside <=> CoA + Flavonol 3-O-(6-O-malonyl-beta-D-glucoside) (rxn03027, EC 2.3.1.116)
- UDP-glucose + Flavonol 3-O-D-glucoside <=> UDP + H+ + Flavonol 3-O-beta-D-glucosyl-(1->2)-beta-D-glucoside (rxn05080, EC 2.4.1.239)
- UDP-L-rhamnose + Flavonol 3-O-D-glucoside <=> UDP + H+ + Flavonol 3-O-rutinoside (rxn11579, EC 2.4.1.159)